hexabrominated diphenyl ether 153
Homo sapiens, Comparative Toxicogenomics Database, MeSH C517828

Hexabrominated diphenyl ether 153 results in decreased expression of protein:
- AAK1, ABAT, ABCF1, ACAP2, ACO1, ACSL4, ACSS2, ACTB, ACTBL2, ACTG1, ACTR10, ADAM10, ADAR, ADPGK, ADPRH, ADRM1, ADSS1, ADSS2, AFDN, AGO3, AHCYL1, AHCYL2, AKAP13, ALDOC, ANAPC4, ANK1, AP2S1, APAF1, APMAP, APPL1, APPL2, ARAP1, ARCN1, ARFGEF2, ARFIP1, ARHGAP45, ARHGAP5, ARHGDIA, ARHGEF1, ARHGEF6, ARHGEF7, ARID1A, ARID1B, ARL8A, ARPC4, ARRB1, ASAP1, ASCC3, ASH2L, ATG3, ATG7, ATL2, ATP1A1, ATP2B1, ATP2B4, ATP5F1A, ATP6V1E1, BCAP31, BCAT2, BCL2, BCL9L, BCOR, BDH2, BLVRA, BOP1, BRAT1, BRCC3, BROX, BTK, BZW1, C1QA, C1QTNF3, C6orf47, C8G, CAP2, CAPN7, CAPZA2, CARHSP1, CARNS1, CASP1, CATSPERG, CAVIN2, CCDC33, CD14, CDC37, CDC42, CDK5RAP3, CDYL, CHAT, CHD3, CLASP1, CLIC3, CLIP1, CLTA, CMPK1, CMTR1, CNGB1, CNN3, CNOT6L, CNP, COASY, COBLL1, COG1, COG7, COL10A1, COL5A1, COMMD4, COMMD9, COMT, COPB2, COPE, COPG2, COPZ1, CORO7, CPN2, CPSF6, CPVL, CRIP2, CRYAB, CRYZ, CS, CSNK2A1, CSNK2A2, CTDSPL2, CTNNBL1, CTSG, CTSL, CUL2, CUL3, CYB5R2, CYB5R3, DAB2, DBNL, DCAF1, DCHS1, DCPH1, DCPS, DCTN2, DCXR, DDB2, DDT, DDX17, DDX19A, DDX5, DDX60, DENND4B, DGKA, DHX15, DHX29, DIAPH1 (PMID 31675489)
- DIS3, DLAT, DNAH17, DNAJB1, DNAJC10, DNAJC13, DOCK11, DOCK5, DOCK8, DOCK9, DOP1B, DPP9, DRG1, DRG2, DYNC1I2, DYNC1LI1, DYNC1LI2, DYNC2H1, DYNLL1, ECPAS, EEFSEC, EFEMP1, EFL1, EFR3A, EIF1AX, EIF2A, EIF2AK2, EIF2B1, EIF2B4, EIF2B5, EIF2S2, EIF3K, EIF4B, EIF4G2, EIPR1, ELOB, EMG1, EML1, EML2, EML3, ENDOD1, EPHX2, EPM2AIP1, EPN1, EPS15, EPS15L1, EPS8L1, EPS8L2, ERBIN, ERICH3, ERO1A, ESAM, ESD, ESRRA, ETFB, EXOC1, EXOC3, EXOC4, EXOC6B, EXOC7, EXOC8, FAM91A1, TSLIG3A, FARSA, FARSB, FAT4, FBL, FBN1, FBN3, FBXL18, FBXO7, FEN1, FERMT2, FGD3, FIS1, FLAD1, FLII, FLOT1, FMNL2, FMR1, FNIP2, FUS, FXR1, FXR2, G3BP1, GAK, GAPDH, GART, GBE1, GCN1, GFUS, GGA1, GGH, GIPC1, GIT1, GLB1, GLRX3, GNE, GNL1, GPC3, GSDME, GSTM1, GSTM2, GTF2H3, GTF3C4, GUCY1A2, GUCY1B1, GULP1, GYG1, H2AC1, H2AC21, HACE1, HADHA, HBD, HBG1, HBG2, HBM, HDLBP, HEBP1, HEXB, HGF, HMOX1, HNRNPA3, HPGDS, HSD17B2, HSPA12B, HSPA9, HSPH1, HTRA1, IDE, IDO1, IFIT1, IGF2BP2, IGHA2, IGHV3-15, IGHV3-66, IGHV5-51, IGKV1-6, IGLC3, ILK, IMPDH2, INPPL1, INTS9, IPO11, IPO13, IPO4, ISOC1, IST1, ITGA5, ITGB4 (PMID 31675489)
- ITIH3, ITPA, IWS1, KANK2, KCMF1, KCTD21, KDM1A, KHDRBS1, KIAA1614, KLC4, KPNA3, KPNA6, KYNU, LAGE3, LAMTOR1, LAMTOR2, LANCL2, LARP1, LARP4B, LASP1, LDAH, LGMN, LIMS1, LONP1, LRBA, LRP1B, LRRC40, LRRC41, LSM2, LYPLA1, MAD1L1, MAGEA10, MAP2K1, MAP2K2, MAP2K4, MAP3K4, MAPK1, MAPK3, MAPRE2, MARCHF6, MARK2, MAT1A, MAT2A, MBD3, MCM2, MCM3, MED12L, MGLL, MICAL1, MICALL1, MMP19, MMRN1, MON2, MPP7, MPST, MROH1, MSH2, MTHFD1, MTM1, MTOR, MUC16, MVB12B, MYBBP1A, MYCBP2, MYEF2, MYG1, MYH11, MYH2, MYL12B, MYL9, MYO1B, MYO1E, NAA10, NAA15, NAGLU, NAIP, NANS, NAPRT, NASP, NAXD, NBEAL2, NCKAP1L, NDRG1, NEK7, NEK9, NELFE, NF1, NHERF1, NIT1, NMNAT1, NNMT, NOS3, NSUN2, NUBP2, NUDT16, NUP37, NUP98, OAS3, OBSCN, OGT, OPHN1, OSBP, OSBPL11, OSBPL1A, OSBPL2, PABPC1, PACSIN2, PAFAH1B2, PALD1, PANK4, PAPSS2, PARP1, PARP14, PBDC1, PCMT1, PCYOX1, PCYOX1L, PDCD6, PDE12, PDIA5, PDLIM5, PDS5B, PEG10, PFAS, PFKM, PFKP, PFN2, PGM3, PGRMC2, PHGDH, PHIP, PHPT1, PHYHIPL, PICALM, PIK3CB, PIK3R1, PIK3R2, PIK3R4, PIP4K2A, PKM, PLCB3, PLCG1, PLD3, PLEK, PLS1, PNKP, POFUT2, POLR1C, POLR2A, POLR3E (PMID 31675489)
- POTEC, PPFIA1, PPM1F, PPP1CA, PPP1CC, PPP1R12A, PPP1R7, PPP1R8, PPP2CA, PPP2R1A, PPP2R1B, PPP2R5D, PPP2R5E, PPP4C, PPP4R3B, PPP6R1, PPP6R3, PRDX5, PRKAA1, PRKAB1, PRKACB, PRKDC, PRMT1, PRP4K, PRPF31, PRPF38A, PRPF4, PRPSAP2, PSMB10, PSMC1, PSMC5, PSMC6, PSMD4, PSMD7, PSMD8, PTBP3, PTER, PTPN12, PTPN23, PTPN6, PUM3, PYGB, PYGM, QNG1, RAB11FIP1, RAB2B, RAB3GAP1, RAB3GAP2, RAB5B, RAB6A, RABGAP1, RAD21, RAD50, RALA, RALB, RANBP6, RANBP9, RBBP7, RBM39, RBM47, RBM8A, RCC1, RCC2, RCN2, RDH14, RFTN1, RGN, RHEB, RHOC, RIF1, RNASE1, RNF20, RNMT, RP1, RP1L1, RPL10, RPL10A, RPL13, RPL14, RPL15, RPL18, RPL21, RPL22, RPL23, RPL24, RPL3, RPL30, RPL31, RPL4, RPL5, RPL7A, RPN2, RPS11, RPS13, RPS15, RPS15A, RPS16, RPS17, RPS21, RPS25, RPS26, RPS4X, RPS5, RPS6, RPTOR, RRM1, RTCA, RYR1, S100A10, S100A11, SAMD9L, SAP18, SART3, SBDS, SCRIB, SCRN2, SCYL1, SEC23B, SEC24B, SEC24D, SELENOF, SEPHS1, SET, SF3B4, SFPQ, SFTPD, SGTA, SH3GL1, SIPA1L2, SIRT2, SKP1, SLC26A2, SMCHD1, SMS, SNRNP200, SNRPA1, SNRPB2, SNX17, SNX18, SNX27, SNX5, SNX8, SNX9, SORBS1, SPAG5, SPG21, SPP2, SPTA1, SRC, SRP68 (PMID 31675489)
- SRPK1, SRRT, SRSF3, SSH3, SSRP1, STAT1, STAT5B, STAT6, STBD1, STX7, STXBP2, STXBP3, SULT1A1, SULT1A4, SULT2B1, SUMF2, SUPT16H, SUPT5H, SURF4, SUZ12, SYK, SYMPK, SYNE2, SYNJ1, SZT2, TACC2, TAGLN3, TALDO1, TARDBP, TBC1D10A, TBCD, TCF20, TES, TEX13C, TGFB1I1, THOC2, TIPRL, TKFC, TLE3, TMEM33, CNOT12, TNPO2, TNPO3, TNS1, TNS3, TOLLIP, TOP2B, TRA2A, TRA2B, TRIM16, TRIM33, TRIM56, TRIP10, TRMT1L, TRMT61A, TSN, TTC38, TTLL12, TUBA1B, TUBA8, TUBB1, TUBB2A, TUBB3, TUBB4A, TUBB4B, TUBB6, TWF1, U2AF2, UAP1, UBA6, UBAC1, UBE3C, UBE4A, UFSP2, UGDH, UGGT2, UPF1, UPF2, UROD, USP14, USP24, USP34, USP9X, VASP, VPS11, VPS16, VPS18, VPS25, VPS33B, VPS36, VPS45, VPS4A, VPS4B, VRK1, VTA1, VWA8, WAPL, WASL, WDFY1, WDR1, WDR11, WDR43, WDR81, WDR82, XIRP2, XPC, XPO5, XRCC1, XRN2, XYLT1, YARS1, YWHAB, YWHAE, YWHAG, YWHAH, YWHAZ, ZC3H4, ZC3HAV1L, ZFR, ZNF281 (PMID 31675489)

Hexabrominated diphenyl ether 153 results in increased expression of protein:
- ACP1, ACSS1, AFP, AGRN, ALMS1, AP1G2, APOA1, APOB, APRT, ARFGEF1, ARPC5L, ATP6V1C1, BAG3, BAZ1B, BCAM, BPGM, C4BPA, C7, C8A, C8B, CAD, CALR, CASP4, CD109, CDC42BPB, CERCAM, CFB, CKAP5, CLIC2, CNDP2, CNOT11, COL12A1, COL15A1, COL18A1, COMMD1, COMP, CPB2, CPNE1, CRYBG2, CSPG4, CTNNA2, CTPS1, CTTN, CUL4A, CUL4B, DCN, DCTN4, DDRGK1, DDX21, DEK, DIAPH2, DICER1, DKC1, DLG1, DPY30, ECH1, EFHD1, ELAVL1, ELOC, ENPP1, EPHX1, ERP29, ERVFRD-1, ETFA, EXOC2, F5, FARP1, FBN2, FCN1, FDPS, FGL1, FH, FHL1, FLT1, G6PD, GBP2, GDF15, GET4, GIMAP4, GLUL, GNA11, GNA13, GNB1, GOLGA4, GOLT1B, GSR, GTF2H4, GXYLT1, H1-2, H1-4, HADH, HDAC1, HDAC6, HINT3, HMGA1, HNRNPDL, HPGD, HTATSF1, HTRA4, IFI16, IGKV1D-12, IGKV1D-33, IGKV1D-39, IGKV3D-15, IGKV4-1, IGLV3-21, IL33R, IRS2, ISYNA1, ITGA6, KHSRP, KNG1, KPNA4, LAMA4, LAMA5, LAMC3, LBP, LIMA1, LMNB2, LTF, LYPLAL1, MAGOH, MBL2, MCAM, MCM6, MDC1, MMP1, MMP2, MRC1, MX1, MYO1C, NACA, NADSYN1, NAE1, NCEH1, NCF2, NFKB1, NHLRC2, NME2, NRP1, NT5C, NT5E, NUDT21, NXN, OGDH, OXSR1, P4HA1, PAPOLA, PARVA, PDIA4 (PMID 31675489)
- PGM2, PIP4K2C, PLEKHF1, PLOD3, PLTP, PPP2R5C, PPT1, PRG2, PRKCSH, PRMT5, PRPF39, PSAP, PSMD10, PSME1, PSME3, PTX3, PUF60, RAB18, RAI14, RAP1A, RCN1, RDX, RIC8A, RIGI, RMDN3, RNF40, RO60, ROCK1, RPL11, RPS12, RPS14, RTL9, SCARB2, SERPINA10, SERPINB9, SF3A2, SH3GLB1, SH3GLB2, SLC22A11, SLC44A1, SLC44A2, SMARCA2, SMARCA5, SMARCD2, SNRNP40, SOD3, SPTB, SPTBN2, SRPRA, SRSF7, STAG1, STAG2, STARD10, STC1, TAGLN, THBS4, TLN2, TNXB, TOP1, TOR1B, TPR, TRAPPC10, TTC7B, TXNDC5, UBA3, UBA5, UBE4B, USP47, VCAN, VPS13C, VPS52, WDR5, WDR91, ZC3HC1 (PMID 31675489)

Hexabrominated diphenyl ether 153 affects the localization of protein:
- AIFM1, BAX (PMID 29935161)

Hexabrominated diphenyl ether 153 results in increased cleavage of protein:
- CASP3 (PMID 29935161)

Hexabrominated diphenyl ether 153 results in increased activity of protein:
- NR1I2 (PMID 25680588)

Interactions in context:
- hexabrominated diphenyl ether 153 binds to and results in decreased activity of AR protein (PMID 16601080)
- [2,2',4,4'-tetrabromodiphenyl ether co-treated with hexabrominated diphenyl ether 153 co-treated with pentabrominated diphenyl ether 100] results in increased expression of AURKA mRNA (PMID 30796839)
- [2,2',4,4'-tetrabromodiphenyl ether co-treated with hexabrominated diphenyl ether 153 co-treated with pentabrominated diphenyl ether 100] results in increased expression of CCNB1 mRNA (PMID 30796839)
- [2,2',4,4'-tetrabromodiphenyl ether co-treated with hexabrominated diphenyl ether 153 co-treated with pentabrominated diphenyl ether 100] results in increased expression of CYP1A1 mRNA (PMID 30796839)
- hexabrominated diphenyl ether 153 inhibits the reaction [Tetrachlorodibenzodioxin results in increased activity of CYP1A1 protein] (PMID 15456928)
- [Industrial Waste results in increased abundance of hexabrominated diphenyl ether 153] which results in increased expression of DIO1 mRNA (PMID 31454572)
- hexabrominated diphenyl ether 153 binds to and results in decreased activity of ESR1 protein (PMID 30796839)
- hexabrominated diphenyl ether 153 inhibits the reaction [Estradiol results in increased activity of ESR1 protein] (PMID 19672399)
- hexabrominated diphenyl ether 153 inhibits the reaction [Estradiol results in increased activity of ESR2 protein] (PMID 19672399)
- [2,2',4,4'-tetrabromodiphenyl ether co-treated with hexabrominated diphenyl ether 153 co-treated with pentabrominated diphenyl ether 100] results in increased expression of FOXM1 mRNA (PMID 30796839)
- [2,2',4,4'-tetrabromodiphenyl ether co-treated with hexabrominated diphenyl ether 153 co-treated with pentabrominated diphenyl ether 100] results in increased expression of MKI67 protein (PMID 30796839)
- [2,2',4,4'-tetrabromodiphenyl ether co-treated with 2,2',4,4',5-brominated diphenyl ether co-treated with pentabrominated diphenyl ether 100 co-treated with hexabrominated diphenyl ether 153 co-treated with hexabromodiphenyl ether 154] results in increased activity of NR1I2 protein (PMID 25680588)
- [2,2',4,4'-tetrabromodiphenyl ether co-treated with hexabrominated diphenyl ether 153 co-treated with pentabrominated diphenyl ether 100] results in increased expression of PDZK1 mRNA (PMID 30796839)
- [2,2',4,4'-tetrabromodiphenyl ether co-treated with hexabrominated diphenyl ether 153 co-treated with pentabrominated diphenyl ether 100] results in increased expression of PGR mRNA (PMID 30796839)
- hexabrominated diphenyl ether 153 binds to and results in decreased activity of PGR protein (PMID 16601080)
- [Industrial Waste results in increased abundance of hexabrominated diphenyl ether 153] which results in decreased expression of SERPINA7 protein (PMID 31454572)
- [Industrial Waste results in increased abundance of hexabrominated diphenyl ether 153] which results in decreased expression of THRA mRNA (PMID 31454572)
- [Industrial Waste results in increased abundance of hexabrominated diphenyl ether 153] which results in decreased expression of THRB mRNA (PMID 31454572)

Effects on cell and tissue processes:
- hexabrominated diphenyl ether 153 results in increased apoptotic process, in Hep G2 Cells (PMID 29935161)
- hexabrominated diphenyl ether 153 results in decreased developmental growth, in Body Regions (PMID 27285825)
- hexabrominated diphenyl ether 153 results in decreased learning, in Brain (PMID 32521479)
- hexabrominated diphenyl ether 153 results in decreased lipid biosynthetic process, in Body Regions (PMID 27285825)
- [2,2',4,4'-tetrabromodiphenyl ether co-treated with hexabrominated diphenyl ether 153 co-treated with pentabrominated diphenyl ether 100] results in increased positive regulation of cell population proliferation, in Breast, MCF-7 Cells (PMID 30796839)
- Fulvestrant inhibits the reaction [[2,2',4,4'-tetrabromodiphenyl ether co-treated with hexabrominated diphenyl ether 153 co-treated with pentabrominated diphenyl ether 100] results in increased positive regulation of cell population proliferation], in Breast, MCF-7 Cells (PMID 30796839)
- [2,2',4,4'-tetrabromodiphenyl ether co-treated with hexabrominated diphenyl ether 153 co-treated with pentabrominated diphenyl ether 100] results in increased positive regulation of intracellular estrogen receptor signaling pathway, in Breast, MCF-7 Cells (PMID 30796839)
- hexabrominated diphenyl ether 153 results in increased reactive oxygen species biosynthetic process, in Hep G2 Cells (PMID 29935161)
- hexabrominated diphenyl ether 153 affects regulation of mitochondrial membrane potential, in Hep G2 Cells (PMID 29935161)
- hexabrominated diphenyl ether 153 results in increased release of cytochrome c from mitochondria, in Hep G2 Cells (PMID 29935161)
- [Flame Retardants results in increased abundance of hexabrominated diphenyl ether 153] which results in decreased thyroid hormone generation, in Fetal Blood (PMID 21106438)
- [Halogenated Diphenyl Ethers results in increased abundance of hexabrominated diphenyl ether 153] which results in decreased thyroid hormone generation, in Fetal Blood (PMID 21106438)
- [hexabrominated diphenyl ether 153 results in decreased thyroid hormone generation] which results in decreased abundance of Triiodothyronine, in Serum (PMID 27114094)
